Pathway figure: Apoptosis signaling pathway
Paper: Relationship between programmed cell death and targeted therapy for thyroid cancer in patients with a poor prognosis: an update. Yuejia Zhao, et al. Discov Oncol. 2025 Dec;16(NA). PMC11790539, F1

Caption: The apoptosis signaling pathway. Alantolactone mediates the generation of reactive oxygen species (ROS) and decreases the Bcl-2/Bax ratio, which leads to caspase-9 and −3 cleavage by decreasing the mitochondrial membrane potential and increasing cytochrome c release, ultimately inducing apoptosis in thyroid cancer cells. Thyroid hormones inhibit apoptosis in thyroid cancer cells through activation of the MAPK (mitogen-activated protein kinase) signaling pathway. FOXP3 inhibition promotes apoptosis in thyroid cancer cells and suppresses thyroid carcinogenesis
